Putative lipase ATG15 (gene ATG15, UniProt Q1DZE0, HMDBP12118); also called Autophagy-related protein 15

Organism: Coccidioides immitis RS
EC: 3.1.1.3
Specific function: Lipase which is essential for lysis of subvacuolar cytoplasm to vacuole targeted bodies and intravacuolar autophagic bodies. Involved in the lysis of intravacuolar multivesicular body (MVB) vesicles. The intravacuolar membrane disintegration by ATG15 is critical to life span extension (By similarity).
Domains: Lipase_3 (PF01764)

Pathways:
Autophagy - yeast (map04138); Glycerolipid metabolism (map00561)

Associated metabolites:
Diacylglycerol

Gene Ontology:
Biological process: autophagy; lipid catabolic process
Cellular component: multivesicular body membrane; integral to membrane
Molecular function: triglyceride lipase activity

References:
PMID 19717792, PMID 20516208